UDP-sulfoquinovose:diacylglycerol alpha-D-sulfoquinovosyltransferase
KEGG reaction R06867

[Equation]
UDP-6-sulfoquinovose + 1,2-Diacyl-sn-glycerol <=> Sulfoquinovosyldiacylglycerol + UDP

[Compounds]
* UDP (C00015, C9H14N2O12P2)
* 1,2-Diacyl-sn-glycerol (C00641, C5H6O5R2)
* UDP-6-sulfoquinovose (C11521, C15H24N2O19P2S)
* Sulfoquinovosyldiacylglycerol (C13508, C11H16O12SR2)

[Substrate-product pairs]
* UDP / UDP-6-sulfoquinovose (RC00005)
* 1,2-Diacyl-sn-glycerol / Sulfoquinovosyldiacylglycerol (RC00059)

[Pathways]
* Glycerolipid metabolism (map00561)
* Sulfoquinovose metabolism (map00566)
* Metabolic pathways (map01100)
* Biosynthesis of secondary metabolites (map01110)

[Modules]
* Sulfoquinovosyldiacylglycerol (SQDG) biosynthesis, glucose-1P => SQDG (M01048)

[Orthologs]
* sulfoquinovosyltransferase (SQD2, K06119): Arabidopsis SQD2

[Cross-references]
* RHEA: 49471
